Systemic regulation and cellular metabolic pathways of Cu
Engineering Inorganic Nanoparticles to Induce Cuproptosis: A New Strategy for Cancer Therapy. Zhenxing Jiang, et al. Pharmaceutics. 2025 Nov;17(11). PMC12655319, F1

Systemic regulation and cellular metabolic pathways of Cu. (A) Absorption, storage, transport, and excretion of Cu. (B) Overview of the mediating pathways of cellular Cu metabolism. STEAP, six-segment transmembrane epithelial antigen of prostate; SLC31A1, solute carrier family 31 member 1; ATP7A, ATPase Cu Transporting Alpha; CP, ceruloplasmin; HSA, human serum albumin; MT, metallothioneins; ATP7B, ATPase Cu Transporting Beta

Automatic matches of the figure's words to Homo sapiens gene names (unchecked): CP, ATP7A, ATP7B, SLC31A1
